# NADPH:NAD+ oxidoreductase
KEGG reaction R00112

[Equation]
NADPH + NAD+ <=> NADP+ + NADH

[Compounds]
NAD+ (C00003, C21H28N7O14P2)
NADH (C00004, C21H29N7O14P2)
NADPH (C00005, C21H30N7O17P3)
NADP+ (C00006, C21H29N7O17P3)

[Substrate-product pairs]
NAD+ / NADH (RC00001)
NADPH / NADP+ (RC00001)

[Pathways]
Nicotinate and nicotinamide metabolism (map00760)
Metabolic pathways (map01100)

[Enzymes]
NAD(P)+ transhydrogenase (Si-specific) (EC 1.6.1.1)
NAD(P)+ transhydrogenase (EC 1.6.1.3)

[Orthologs]
NAD(P) transhydrogenase (sthA, udhA, K00322): E. coli sthA

[Comment]
specific for the B-faces of both NADP+ and NAD+ (ec 1.6.1.1)

[Cross-references]
RHEA: 11695
